Category: MicroRNA non-coding host genes
Organism: Homo sapiens
Source: HGNC, mainclass

Members (9):
DANCR, LINC-PINT, MIR1-1HG, MIR155HG, MIR17HG, MIR1915HG, MIR22HG, MIR7-3HG, MIR9-1HG